MNXR156822: Exchange of HisArgCys

Reaction: His-Arg-Cys [side 1] = His-Arg-Cys [side 2]
Mass and charge balanced. Transport between compartments.

The same reaction in each source database:
- BiGG EX_hisargcys_e (Exchange of HisArgCys): Histidyl-Arginyl-Cysteine [model boundary] = Histidyl-Arginyl-Cysteine [extracellular]
